Candidate Homo sapiens genes, from OCR of the figure and alias matching: CASP9, CASP2, CASP10, CASP8, BAK1, CASP4, CASP12, CASP7, CASP14, CASP1, CASP5, CASP6, APAF1, CASP3, BCL2

Caption: Proposed signalling pathway for butyrate induced Caco-2 cell apoptosis. After stimulation with butyrate the mitochondrial bcl rheostat is shifted towards a proapoptotic constellation, with markedly increased mitochondrial bak levels and decreased bcl-xL levels. This shift allows the translocation of cytochrome-c from the mitochondria to the cytosol, allowing the formation of an apoptosome. Thereafter, activation of the caspase cascade via caspase-9 ensues, leading to apoptotic cell death.
Paper: Butyrate induced Caco-2 cell apoptosis is mediated via the mitochondrial pathway. F M Ruemmele, et al. Gut. 2003 Jan;52(1):94-100. PMC1773532, Figure 6
Pathway figure: Proposed signalling pathway for butyrate induced Caco-2 cell apoptosis
